CPD-18911 (cpd36270) in ModelSEED biochemistry

formula C18H30O16R2, charge 0; SMILES *O[C@@H]1O[C@H](CO)[C@@H](O)[C@H](O)[C@@H]1O[C@@H]1O[C@H](CO)[C@@H](O)[C@H](O)[C@@H]1O[C@@H]1O[C@H](CO)[C@@H](O)[C@H](O)[C@@H]1O*

Synonyms: a (1-->2)-beta-oligomannan; a (1->2)-beta-D-mannan oligosaccharide; a beta-(1,2)-D-mannan

MetaCyc 1-2-Mannan, CPD-18911

Formed in:
- GDP-mannose + CPD-18911 <=> GDP + CPD-18911 (rxn60815)
- Phosphate + CPD-18911 <=> D-Mannose1-phosphate + CPD-18911 (rxn60856)